IMP biosynthesis via de novo pathway in Natranaerobius thermophilus (strain ATCC BAA-1301 / DSM 18059 / JW/NM-WN-LF)

Class: Purine metabolism

Sub-pathway: 5-formamido-1-(5-phospho-D-ribosyl)imidazole-4-carboxamide from 5-amino-1-(5-phospho-D-ribosyl)imidazole-4-carboxamide (10-formyl THF route)
Step 1 of 1: Bifunctional purine biosynthesis protein PurH, gene purH (Nther_0458), UniProt B2A5W1, EC 2.1.2.3, 3.5.4.10
  (6R)-10-formyltetrahydrofolate + 5-amino-1-(5-phospho-beta-D-ribosyl)imidazole-4-carboxamide = 5-formamido-1-(5-phospho-D-ribosyl)imidazole-4-carboxamide + (6S)-5,6,7,8-tetrahydrofolate [RHEA:22192]
  IMP + H2O = 5-formamido-1-(5-phospho-D-ribosyl)imidazole-4-carboxamide [RHEA:18445]
  Evidence for the pathway: by sequence model

Sub-pathway: IMP from 5-formamido-1-(5-phospho-D-ribosyl)imidazole-4-carboxamide
Step 1 of 1: Bifunctional purine biosynthesis protein PurH, gene purH (Nther_0458), UniProt B2A5W1, EC 2.1.2.3, 3.5.4.10
  (6R)-10-formyltetrahydrofolate + 5-amino-1-(5-phospho-beta-D-ribosyl)imidazole-4-carboxamide = 5-formamido-1-(5-phospho-D-ribosyl)imidazole-4-carboxamide + (6S)-5,6,7,8-tetrahydrofolate [RHEA:22192]
  IMP + H2O = 5-formamido-1-(5-phospho-D-ribosyl)imidazole-4-carboxamide [RHEA:18445]
  Evidence for the pathway: by sequence model
